Pathway figure: Number of transcriptional factors positively or negatively regulate ARF transcription
Paper: Post-Translational Regulation of ARF: Perspective in Cancer. Jinho Seo, et al. Biomolecules. 2020 Aug;10(8):1143. PMC7465197, F2
Candidate Homo sapiens genes, from OCR of the figure and alias matching: MYC, E2F2, E2F1, SMAD2, SMAD3, TBX2, EZH2, EGFR, BMI1, CBX7

Caption: A number of transcriptional factors positively or negatively regulate ARF transcription. Smads, DMP1α, E2Fs, MYC, and FoxO activate ARF transcription. E2F3b, enhancer of zeste homolog 2 (Ezh2)/Twist-1, chromobox protein homolog 7 (CBX7), T-box transcription factor 2 (TBX2), B-cell-specific Moloney murine leukemia virus integration site 1 (BMI-1), and epidermal growth factor receptor (EGFR) directly binds to the ARF promoter and suppress ARF transcription. DMP1β interacts with DMP1α, subsequently blocking the binding of DMP1α to the ARF promoter. Furthermore, the transforming growth factor beta 1 (TGFβ1) signaling pathway negatively regulates ARF transcription by inhibiting E2F1 expression.
